Sirolimus
Sus scrofa, Comparative Toxicogenomics Database, MeSH D020123

Sirolimus results in decreased expression of mRNA:
- IGF2, INS, NEUROD1, PDX1 (PMID 20622751)

Sirolimus results in decreased expression of protein:
- IGF2, INS (PMID 20622751)

Sirolimus affects the localization of protein:
- FOXO1 (PMID 20622751)

Sirolimus results in increased expression of mRNA:
- FOXO1 (PMID 20622751)

Sirolimus results in increased expression of protein:
- FOXO1 (PMID 20622751)

Interactions in context:
- Sirolimus inhibits the reaction [3-acetyldeoxynivalenol results in increased expression of ATF6 protein] (PMID 37659622)
- Sirolimus inhibits the reaction [Benzo(a)pyrene results in decreased expression of BCL2L1 protein] (PMID 36754226)
- Sirolimus affects the reaction [[MYD88 protein affects the susceptibility to Paraquat] which affects the expression of BECN1 mRNA] (PMID 34811946)
- Sirolimus affects the reaction [Paraquat affects the reaction [MYD88 protein affects the expression of BECN1 protein]] (PMID 34811946)
- Sirolimus inhibits the reaction [3-acetyldeoxynivalenol results in increased cleavage of CASP3 protein] (PMID 37659622)
- Sirolimus inhibits the reaction [Benzo(a)pyrene results in decreased expression of CLDN1 protein] (PMID 36754226)
- Sirolimus inhibits the reaction [3-acetyldeoxynivalenol results in decreased expression of CLDN4 protein] (PMID 37659622)
- Sirolimus inhibits the reaction [3-acetyldeoxynivalenol results in increased expression of CYCS protein] (PMID 37659622)
- Sirolimus affects the reaction [[MYD88 protein affects the susceptibility to Paraquat] which affects the expression of DCTN4 mRNA] (PMID 34811946)
- Sirolimus inhibits the reaction [3-acetyldeoxynivalenol results in increased expression of DDIT3 protein] (PMID 37659622)
- Sirolimus affects the reaction [MYD88 protein affects the reaction [Paraquat results in increased expression of DNM1L mRNA]] (PMID 34811946)
- Sirolimus inhibits the reaction [3-acetyldeoxynivalenol results in increased phosphorylation of ERN1 protein] (PMID 37659622)
- Sirolimus affects the reaction [MYD88 protein affects the reaction [Paraquat affects the expression of FIS1 protein]] (PMID 34811946)
- Sirolimus affects the reaction [MYD88 protein affects the reaction [Paraquat results in increased expression of FIS1 mRNA]] (PMID 34811946)
- Sirolimus affects the reaction [[MYD88 protein affects the susceptibility to Paraquat] which affects the expression of GPX1 mRNA] (PMID 34811946)
- Sirolimus inhibits the reaction [3-acetyldeoxynivalenol results in increased expression of H2AX protein] (PMID 37659622)
- Sirolimus inhibits the reaction [3-acetyldeoxynivalenol results in decreased expression of HSPA5 protein] (PMID 37659622)
- Sirolimus inhibits the reaction [Glucose results in increased secretion of INS protein] (PMID 20622751)
- Sirolimus inhibits the reaction [Benzo(a)pyrene results in decreased expression of LAMP2 protein] (PMID 36754226)
- Sirolimus affects the reaction [Paraquat affects the reaction [MYD88 protein affects the lipidation of MAP1LC3B protein]] (PMID 34811946)
- Sirolimus inhibits the reaction [Benzo(a)pyrene results in decreased lipidation of MAP1LC3B protein] (PMID 36754226)
- Sirolimus inhibits the reaction [3-acetyldeoxynivalenol results in increased phosphorylation of MTOR protein] (PMID 37659622)
- Sirolimus affects the reaction [MYD88 protein affects the reaction [Paraquat affects the expression of OPA1 protein]] (PMID 34811946)
- Sirolimus affects the reaction [MYD88 protein affects the reaction [Paraquat results in decreased expression of OPA1 mRNA]] (PMID 34811946)
- Sirolimus affects the reaction [[MYD88 protein affects the susceptibility to Paraquat] which affects the expression of SOD1 mRNA] (PMID 34811946)
- Sirolimus affects the reaction [Paraquat affects the reaction [MYD88 protein affects the expression of SQSTM1 protein]] (PMID 34811946)
- Sirolimus inhibits the reaction [3-acetyldeoxynivalenol results in decreased expression of OCLN protein] (PMID 37659622)
- Sirolimus inhibits the reaction [Zymosan analog results in increased expression of SELP protein] (PMID 16797888)
- Sirolimus inhibits the reaction [3-acetyldeoxynivalenol results in decreased expression of TJP2 protein] (PMID 37659622)
- Sirolimus inhibits the reaction [Zymosan analog results in increased expression of VCAM1 protein] (PMID 16797888)

Effects on cell and tissue processes:
- Sirolimus inhibits the reaction [3-acetyldeoxynivalenol results in increased apoptotic process], in Intestines, Epithelial Cells, Cell Line (PMID 37659622)
- Sirolimus inhibits the reaction [Benzo(a)pyrene results in increased apoptotic process], in Intestines, Epithelial Cells, Cell Line (PMID 36754226)
- Sirolimus inhibits the reaction [deoxynivalenol results in increased apoptotic process], in Hippocampus, Neurons, Cells, Cultured (PMID 32229166)
- Sirolimus results in increased apoptotic process, in Insulin-Secreting Cells, Cells, Cultured (PMID 20622751)
- Sirolimus results in increased apoptotic process, in Hippocampus, Neurons, Cells, Cultured (PMID 32229166)
- Sirolimus affects the reaction [MYD88 protein affects the reaction [Paraquat results in increased autophagosome assembly]], in Intestine, Small, Enterocytes, Cell Line, Mitochondria (PMID 34811946)
- Sirolimus results in decreased cell differentiation, in Insulin-Secreting Cells, Cells, Cultured (PMID 20622751)
- Sirolimus results in decreased cell population proliferation, in Insulin-Secreting Cells, Cells, Cultured (PMID 20622751)
- [deoxynivalenol co-treated with Sirolimus] results in decreased cellular metabolic process, in Hippocampus, Neurons, Cells, Cultured (PMID 32229166)
- Sirolimus results in decreased cellular metabolic process, in Hippocampus, Neurons, Cells, Cultured (PMID 32229166)
- Sirolimus results in increased suppression by virus of host catalytic activity, in Testis, Fibroblasts, Cell Line (PMID 30053394)
- [Sirolimus results in increased suppression by virus of host catalytic activity] which results in decreased phosphorylation of RPS6KB1 protein, in Testis, Fibroblasts, Cell Line (PMID 30053394)
- Sirolimus affects the reaction [Benzo(a)pyrene results in increased transepithelial transport], in Intestines, Epithelial Cells, Cell Line (PMID 36754226)
- Sirolimus affects transepithelial transport, in Intestines, Epithelial Cells, Cell Line (PMID 36754226)
- Sirolimus inhibits the reaction [Taurine inhibits the reaction [[ochratoxin A results in increased viral DNA genome replication] which results in increased expression of ATG5 protein]], in Kidney, Cell Line (PMID 30332612)
